Pathway figure: Modulation of PA metabolic pathways by sphingolipids in synaptosomes (Syn) from adult (a) and aged (b) rat cerebral cortex
Paper: Regulation of Phosphatidic Acid Metabolism by Sphingolipids in the Central Nervous System. Susana J. Pasquaré, et al. J Lipids. 2011;2011:342576. PMC3068476, F3

Caption: Modulation of PA metabolic pathways by sphingolipids in synaptosomes (Syn) from adult (a) and aged (b) rat cerebral cortex. In adult Syn (a), Cer modulates DAGL and MAGL activities negatively while their phosphorylated form, C1P, stimulates MAG and Gly production via LPAPase/MAGL pathway. In aged Syn (b), results indicate that there is a major modulation by sphingolipids. Cer and Sph stimulate PA metabolization via LPPs/DAGL/MAGL pathway. C1P increases LPAPase, DAGL, and MAGL activities. In contrast, S1P inhibits DAG generation but produces an increase in Gly formation. (1) LPPs, lipid phosphate phosphatase; (2) DAGL, diacylglycerolipase; (3) MAGL, monoacylglycerolipase; (4) PLA, phospholipase A; (5) LPAPase, lysophospholipase phosphatase or LPPs. The relative size of arrows indicates the predominance of PA metabolism pathway.
